Organisms with evidence: not recorded in this copy
Source: MetaCyc

Reaction steps:
1. an L-1-phosphatidylethanolamine + 2 ATP + 2 H2O + a reduced unknown electron carrier => a plasmenylethanolamine + H2O + 2 ADP + 2 phosphate + an oxidized unknown electron carrier + 2 H+ (EC 4.2.1.-)
   enzyme: anaerobic plasmalogen synthase, gene not recorded

This is the pathway plasmalogen biosynthesis II (anaerobic)

Identifier: PWY-8335
Pathway class: Plasmalogen Biosynthesis
Expected taxonomic range: Bacteria
